(1,5-Anhydro-Glc)1 (Glc)1
KEGG glycan G10015

Properties:
* Mass: 324.3
* Composition: (1,5-Anhydro-Glc)1 (Glc)1

Cross-references:
* CCSD
* :
* 4460
